HERV in the pathogenesis of ALS
Retrotransposon: an insight into neurological disorders from perspectives of neurodevelopment and aging. Wenchuan Zhang, et al. Transl Neurodegener. 2025;14(NA). PMC11934714, F5

The role of HERV in the pathogenesis of ALS. HERV-K activity is inhibited by nuclear TDP-43. In ALS patients, TDP-43 is deposited in the cytoplasm of neurons and glial cells, including astrocytes and microglia, and HERV-K is derepressed in neurons and glial cells. The cytoplasmic accumulation of TDP-43 can be resolved by ASRGL1; however, HML-2 RNA induces antisense silencing of ASRGL1, thereby leading to the cytoplasmic accumulation of TDP-43 [222]. HERV-K forms dsDNA by reverse transcription, and the dsDNA enters the cytoplasm, activates the cGAS-STING pathway, triggers an immune response, and releases inflammatory factors and other substances that act on neighboring neurons or glial cells, ultimately leading to neuronal apoptosis [115, 220, 221]. TDP-43 deposition in neurons leads to the release of mitochondrial DNA [116], while the toxic effects of glial cells can also lead to the release of DNA fragments from DNA damage [110, 224]. Both events activate the cGAS-STING signaling pathway through cytoplasmic DNA receptors, triggering an innate immune response. In addition, TDP-43 may inhibit the formation of RISC by inhibiting Dicer-2 activity in neurons, thereby reducing the inhibitory effect of RISC on HERV-K [220]. In astrocytes, HERV-K can translate into CTXLP, which has neurotoxic effects [225]

Candidate Homo sapiens genes, from OCR of the figure and alias matching: ASRGL1, CGAS, TBK1, IRF3, IRF7
